Operon: msrA
Organism: Escherichia coli K-12 MG1655
Source: RegulonDB 14.5
Location: 4441538-4442176, reverse strand
Promoter sequences: the transcription start is the capital letter

Genes in order:
1. msrA (b4219): methionine sulfoxide reductase A

Transcription units:
- msrA, from promoter msrAp, start -85 from msrA, sequence atccagtaatatggattaaaaagcagactaaaccccaaatatttcttatgttttactttaGacctattcacggtggttatt; repressed by Fis. Strong evidence, PMID 7836279.
